SUOX (Homo sapiens): relations recorded in Comparative Toxicogenomics Database

SUOX is affected by (-)-epigallocatechin 3-gallate [PMID 22079256]; 17beta-estradiol [PMID 31614463, 32145629]; 2-methylcholine [PMID 21179406]; 4-octylphenol [PMID 16223563]; Bisphenol B [PMID 34186270]; Diisodecyl phthalate [PMID 16223563]; N(alpha)-methyl-L-tryptophan [PMID 31054353]; S-(1,2-dichlorovinyl)-L-cysteine [PMID 35811015]; all-trans-retinoic acid [PMID 17218384, 33167477]; avobenzone [PMID 31016361]; benzo[a]pyrene [PMID 19770486, 27901495, 30157460, 32234424]; bis(2-ethylhexyl) phthalate [PMID 16223563]; bisphenol A [PMID 25181051, 29275510]; bisphenol F [PMID 34186270]; cannabidiol [PMID 33244087]; copper(II) sulfate [PMID 19549813]; cyclosporin A [PMID 20106945, 25562108]; diazinon [PMID 22964155]; hydrogen peroxide [PMID 23410634]; iron dichloride [PMID 35984750]; ivermectin [PMID 32959892]; lipopolysaccharide [PMID 35811015]; menadione [PMID 23410634]; paracetamol [PMID 25704631, 29067470, 33387578]; perfluorohexanesulfonic acid [PMID 25812627].
SUOX is affected by perfluorononanoic acid [PMID 25812627, 32588087]; perfluorooctanoic acid [PMID 25812627]; potassium chromate [PMID 22079256]; quercetin [PMID 21632981]; silicon dioxide [PMID 25351596]; sunitinib [PMID 31533062]; tert-butyl hydroperoxide [PMID 23410634]; tunicamycin [PMID 22378314]; valproic acid [PMID 25979313].